Testosterone
Oncorhynchus mykiss, Comparative Toxicogenomics Database, MeSH D013739

Testosterone results in increased expression of mRNA:
- GHR, GHR1, IGF1, IGF1R, IGF2, IGFRIB (PMID 21703268)

Testosterone results in increased expression of protein:
- GHR, GHR1, IGF1 (PMID 21703268)
- GNRH1 (PMID 8812359)

Testosterone binds to protein:
- ESR1 (PMID 11944962)

Interactions in context:
- Testosterone affects the reaction [Estradiol binds to ER protein] (PMID 16398133)
